Kinase: TRPM6 (transient receptor potential cation channel subfamily M member 6)
Species: Homo sapiens
Database: PhosphoSitePlus kinase-substrate dataset
Notation: residue and position, then seven residues on each side, with modifiable residues in lower case

Substrates (4):
- H2AC17 (H2A clustered histone 17): S1 _______sGrGkQGG in Histone (in vivo and in vitro)
- H3C1 (H3 clustered histone 1): T3 _____ArtkQtArks in Histone (in vitro); T6 __ArtkQtArkstGG in Histone (in vitro)
- H4C1 (H4 clustered histone 1): S1 _______sGrGkGGk (in vivo and in vitro)
- TRPM6 (transient receptor potential cation channel subfamily M member 6): T1851 FNQVKPQtIPYTPRF in Alpha_kinase (in vitro)
